# Octinoxate (USP/INN)
KEGG drug D05225
Also called: Octyl methoxycinnamate; Parsol (TN)

Properties
  Formula: C18H26O3
  Exact mass: 290.1882
  Mol weight: 290.40

Efficacy
  Ultraviolet screen (UVB absorber)

Classification
  Anatomical Therapeutic Chemical (ATC) classification > D DERMATOLOGICALS > D02 EMOLLIENTS AND PROTECTIVES > D02B PROTECTIVES AGAINST UV-RADIATION > D02BA Protectives against UV-radiation for topical use > D02BA02 Octinoxate

Comment
  cinnamic acid derivative
  Component of Shade uvaguard (TN)
  ATC code: D02BA02

Cross-references
  CAS: 5466-77-3
  PubChem: 47206944
  LigandBox: D05225
  NIKKAJI: J210.537C
